Organism: Pseudomonas aeruginosa PAO1
Location: Cytoplasmic
General function: regulation of transcription, DNA-templated
Specific function: sequence-specific DNA binding transcription factor activity

## Gene Ontology
Function: sequence-specific DNA binding transcription factor activity
Process: regulation of transcription, DNA-templated

Protein: probable transcriptional regulator (PA3124)